2,4-Dichlorophenoxyacetic Acid
Fundulus heteroclitus, Comparative Toxicogenomics Database, MeSH D015084

2,4-Dichlorophenoxyacetic Acid results in increased expression of protein:
- ABCD3 (PMID 11460719)
